Reactions recorded in ECMDB (Escherichia coli K-12 MG1655)

peptidoglycan DAP-DAP crosslink + Water => peptidoglycan tripeptide, glycan chain 1 + peptidoglycan tetrapeptide, glycan chain 2; enzyme: cplx0-3201
Phosphoadenosine phosphosulfate + Reduced Thioredoxin => 2 Hydrogen ion + Adenosine 3',5'-diphosphate + Sulfite + Oxidized Thioredoxin (PMID 21988831); enzyme: b2762 and b2582
Phosphoadenosine phosphosulfate + Reduced Thioredoxin => 2 Hydrogen ion + Adenosine 3',5'-diphosphate + Sulfite + Oxidized Thioredoxin (PMID 21988831); enzyme: b2762 and b3781
Nitrate + a ubiquinol => Nitrite + Water + a ubiquinone; enzyme: nap-cplx
NAD(P)H + Nitrite + Hydrogen ion => NAD(P)+ + Ammonium + Water; enzyme: nitritreduct-cplx
Phosphate + CPD0-2352 => a ribonucleoside diphosphate + CPD0-2354; enzyme: cplx0-1081
Iron + a siderophore + NADP <= an Fe(III)-siderophore + NADPH + Hydrogen ion; enzyme: g7593-monomer
Iron + (2,3-dihydroxybenzoylserine)3 + NADP <= ferric 2,3-dihydroxybenzoylserine + NADPH + Hydrogen ion; enzyme: g7593-monomer
4-Hydroxy-L-threonine <=> Glycolaldehyde + Glycine; enzyme: ltaa-cplx
L-Threonine => Acetaldehyde + Glycine; enzyme: ltaa-cplx
Dihydrothymine + NAD <=> Thymine + NADH + Hydrogen ion; enzyme: cplx0-7788
a guanine1516 in 16S rRNA + S-Adenosylmethionine => an N2-methylguanine1516 in 16S rRNA + S-Adenosylhomocysteine + Hydrogen ion; enzyme: eg12233-monomer
guanine2069 in 23S rRNA + S-Adenosylmethionine => N7-methylguanine2069 in 23S rRNA + S-Adenosylhomocysteine; enzyme: g6488-monomer
PE(14:0/14:0) + Water => a 1-lyso-2-acyl-sn-glycero-3-phosphoethanolamine + a fatty acid + Hydrogen ion; enzyme: cplx0-7944
3-Dehydro-L-gulonate + NAD <= Hydrogen ion + 2,3-Diketo-L-gulonate + NADH; enzyme: cplx0-2061
5-Aminoimidazole ribonucleotide + Adenosine triphosphate + Hydrogen carbonate => Hydrogen ion + N5-Carboxyaminoimidazole ribonucleotide + ADP + Phosphate; enzyme: purk-cplx
N5-Carboxyaminoimidazole ribonucleotide => 5-Amino-1-(5-phospho-D-ribosyl)imidazole-4-carboxylate; enzyme: pure-cplx
N1-Methyladenine + Oxygen + Oxoglutaric acid => Hydrogen ion + Adenine + Carbon dioxide + Formaldehyde + Succinic acid; enzyme: eg10037-monomer
N3-Methylcytosine + Oxygen + Oxoglutaric acid => Hydrogen ion + Cytosine + Carbon dioxide + Formaldehyde + Succinic acid; enzyme: eg10037-monomer
1-Ethyladenine + Oxygen + Oxoglutaric acid => Adenine + Carbon dioxide + Acetaldehyde + Succinic acid; enzyme: eg10037-monomer
Adenosine triphosphate + L-Methionine + Water => Phosphate + Pyrophosphate + S-Adenosylmethionine; enzyme: s-adenmetsyn-cplx
Hydrogen ion + S-Adenosylmethionine => Carbon dioxide + S-Adenosylmethioninamine; enzyme: samdecarb-cplx
Dihydroxyacetone phosphate + D-Erythrose 4-phosphate <= Sedoheptulose 1,7-bisphosphate; enzyme: frucbisald-classii
a reduced electron acceptor + Selenocysteine <=> L-Alanine + Selenium + an oxidized electron acceptor + Hydrogen ion; enzyme: cplx0-246
Putrescine + S-Adenosylmethioninamine => Hydrogen ion + Spermidine + 5'-Methylthioadenosine; enzyme: spermidinesyn-cplx
a ubiquinone + Succinic acid <=> a ubiquinol + Fumaric acid; enzyme: succ-dehase
Water + NAD + Succinic acid semialdehyde => Hydrogen ion + NADH + Succinic acid; enzyme: cplx0-7687
Oxoglutaric acid + N-Succinyl-L,L-2,6-diaminopimelate <=> L-Glutamate + N-Succinyl-2-amino-6-ketopimelate; enzyme: acetylorntransam-cplx
Succinic acid semialdehyde + NADP + Water => Succinic acid + NADPH + Hydrogen ion; enzyme: cplx0-7688
2-C-Methyl-D-erythritol-2,4-cyclodiphosphate + 2 Flavodoxin reduced + Hydrogen ion => 2 flavodoxin semi oxidized + 1-Hydroxy-2-methyl-2-butenyl 4-diphosphate + Water (PMID 21988831); enzyme: b2895 and b2515
2-C-Methyl-D-erythritol-2,4-cyclodiphosphate + 2 Flavodoxin reduced + Hydrogen ion => 2 flavodoxin semi oxidized + 1-Hydroxy-2-methyl-2-butenyl 4-diphosphate + Water (PMID 21988831); enzyme: b0684 and b2515
Hydrogen ion + Sulfate + Adenosine triphosphate => Adenosine phosphosulfate + Pyrophosphate; enzyme: cplx0-7428
Water + NADP + Hydrogen sulfide <= Hydrogen ion + NADPH + Sulfite; enzyme: sulfite-reduct-cplx
D-Tagatose 1,6-bisphosphate <=> Dihydroxyacetone phosphate + D-Glyceraldehyde 3-phosphate; enzyme: cplx0-241
D-Tagatose 1,6-bisphosphate <=> Dihydroxyacetone phosphate + D-Glyceraldehyde 3-phosphate; enzyme: cplx0-240
L-Threonine + NAD => Hydrogen ion + L-2-Amino-3-oxobutanoic acid + NADH; enzyme: threodehyd-cplx
dUMP + 5,10-Methylene-THF => 5-Thymidylic acid + Dihydrofolic acid; enzyme: thymidylatesyn-cplx
Trimethylamine N-Oxide + NADH + Hydrogen ion => Trimethylamine + NAD + Water; enzyme: tmaoreductii-monomer
Phosphoenolpyruvic acid + Cellobiose => Cellobiose-6-phosphate + Pyruvic acid; enzyme: cplx-155
Phosphoenolpyruvic acid + Mannitol => Sorbitol-6-phosphate + Pyruvic acid; enzyme: cplx-166
Phosphoenolpyruvic acid + Mannitol => Sorbitol-6-phosphate + Pyruvic acid; enzyme: cplx-156
D-fructose + Phosphoenolpyruvic acid => Fructose 1-phosphate + Pyruvic acid; enzyme: cplx-158
Phosphoenolpyruvic acid + Galactitol => Galactitol 1-phosphate + Pyruvic acid; enzyme: cplx0-231
Acetyl-CoA + Butyric acid => Acetic acid + Butyryl-CoA (PMID 21988831); enzyme: b2221 and b2222
Acetyl-CoA + Hexanoate (N-C6:0) => Acetic acid + Hexanoyl-CoA (PMID 21988831); enzyme: b2221 and b2222
Phosphoenolpyruvic acid + N-Acetyl-D-glucosamine => N-Acetyl-D-Glucosamine 6-Phosphate + Pyruvic acid; enzyme: cplx-167
Phosphoenolpyruvic acid + Trehalose => Trehalose 6-phosphate + Pyruvic acid; enzyme: cplx-168
Phosphoenolpyruvic acid + Sorbitol => Sorbitol-6-phosphate + Pyruvic acid; enzyme: cplx-169
Potassium + Water + Adenosine triphosphate => Potassium + Phosphate + ADP + Hydrogen ion; enzyme: atpase-1-cplx
ADP + Phosphate + 4 Hydrogen ion + Heme + Nickel(2+) + Iron chelate + Taurine + Molybdate + Magnesium + Fe3+ + Potassium + Polyamine + vitamin B12 + Sulfate + glycerol-3-phosphate + Phosphonate + D-Maltose <=> Adenosine triphosphate + 3 Hydrogen ion + Water (R00086; PMID 21988831); enzyme: atp-dependent rna helicase hrp
Glycerol 3-phosphate + Menaquinone 8 => Dihydroxyacetone phosphate + Menaquinol 8 (PMID 21988831); enzyme: b2241 and b2242 and b2243
2-Demethylmenaquinone 8 + Glycerol 3-phosphate => 2-Demethylmenaquinol 8 + Dihydroxyacetone phosphate (PMID 21988831); enzyme: b2241 and b2242 and b2243
2-Demethylmenaquinone 8 + 4 Hydrogen ion + NADH => 2-Demethylmenaquinol 8 + NAD + 3 Hydrogen ion (PMID 21988831); enzyme: b2276 and b2277 and b2278 and b2279 and b2280 and b2281 and b2282 and b2283 and b2284 and b2285 and b2286 and b2287 and b2288
4 Hydrogen ion + NADH + Ubiquinone-8 => NAD + Ubiquinol-8 + 3 Hydrogen ion (PMID 21988831); enzyme: b2276 and b2277 and b2278 and b2279 and b2280 and b2281 and b2282 and b2283 and b2284 and b2285 and b2286 and b2287 and b2288
4 Hydrogen ion + Menaquinone 8 + NADH => Menaquinol 8 + NAD + 3 Hydrogen ion (PMID 21988831); enzyme: b2276 and b2277 and b2278 and b2279 and b2280 and b2281 and b2282 and b2283 and b2284 and b2285 and b2286 and b2287 and b2288
Heme + Adenosine triphosphate + Water => Phosphate + ADP + Heme + Hydrogen ion; enzyme: abc-35-cplx
Adenosine triphosphate + L-Ala-D-Glu-meso-A2pm + Water => L-Ala-D-Glu-meso-A2pm + ADP + Phosphate + Hydrogen ion; enzyme: cplx0-3970
(2R,4S)-2-Methyl-2,3,3,4-tetrahydroxytetrahydrofuran + Adenosine triphosphate + Water => (2R,4S)-2-Methyl-2,3,3,4-tetrahydroxytetrahydrofuran + ADP + Phosphate + Hydrogen ion; enzyme: abc-58-cplx
a 2,3,4-saturated fatty acyl CoA + NADP => a trans-2-enoyl-CoA + NADPH + Hydrogen ion; enzyme: transenoylcoared-cplx
Pyrophosphate + Uridine 5'-monophosphate <= Phosphoribosyl pyrophosphate + Uracil; enzyme: uracil-pribosyltrans-cplx